EC 1.6.5 (BRENDA)
KEGG pathways: Ascorbate and aldarate metabolism; Biosynthesis of secondary metabolites; Microbial metabolism in diverse environments; Polycyclic aromatic hydrocarbon degradation; Ubiquinone and other terpenoid-quinone biosynthesis
MetaCyc pathways: NADH to dimethyl sulfoxide electron transfer; NADH to fumarate electron transfer; NADH to hydrogen peroxide electron transfer; NADH to trimethylamine N-oxide electron transfer; ascorbate glutathione cycle; ascorbate recycling (cytosolic); nitrate reduction VIII (dissimilatory)